Pathway: polypeptide chain elongation
Organism: Rickettsia akari (strain Hartford)

Class: Protein biosynthesis

Member: Elongation factor P, gene efp (A1C_01750), UniProt A8GMN6
  Location: Cytoplasm
  Function: Involved in peptide bond synthesis. Stimulates efficient translation and peptide-bond synthesis on native or reconstituted 70S ribosomes in vitro. Probably functions indirectly by altering the affinity of the ribosome for aminoacyl-tRNA, thus increasing their reactivity as acceptors for peptidyl transferase.
  Evidence for the pathway: by sequence model
